OR5H14 (Homo sapiens): relations recorded in Comparative Toxicogenomics Database

OR5H14 is affected by Resveratrol [PMID 23557933]; benzo[a]pyrene [PMID 27901495]; sodium arsenite [PMID 29301061]; valproic acid [PMID 29154799].